Biosynthesis of mutacin B-Ny266 in Streptococcus mutans N66

Organism: Streptococcus mutans N66 (NCBI taxon 857124)
Biosynthetic class: ribosomal, RiPP (RiPP type Lanthipeptide)
Locus: AHSM01000014.1, positions 36531-46648
Annotation: completeness unknown, quality questionable.

Compounds
mutacin B-Ny266: bioactivity: antibacterial

Genes, in cluster order
SMU76_03150 (EMC15120.1; 283 aa, + strand): hypothetical protein. predicted role: biosynthetic, additional; domains TIGR01716
SMU76_03155 (EMC15121.1; 67 aa, + strand): hypothetical protein
SMU76_03160 (EMC15122.1; 63 aa, + strand): hypothetical protein. predicted role: biosynthetic, additional; domains Gallidermin, mature_b
SMU76_03165 (EMC15123.1; 64 aa, + strand): hypothetical protein. predicted role: biosynthetic, additional; domains TIGR03731
SMU76_03170 (EMC15124.1; 990 aa, + strand): hypothetical protein. predicted role: biosynthetic; domains Lant_dehydr_N, Lanthipeptide_LanB_RRE, Lant_dehydr_C
SMU76_03175 (EMC15125.1; 424 aa, + strand): lantibiotic epidermin biosynthesis protein EpiC. predicted role: biosynthetic; domains LANC_like
SMU76_03180 (EMC15126.1; 188 aa, + strand): lantibiotic biosynthesis protein, flavoprotein. predicted role: biosynthetic, additional; domains Flavoprotein
SMU76_03185 (EMC15127.1; 447 aa, + strand): peptidase, S8A family protein. predicted role: biosynthetic, additional; domains Peptidase_S8
SMU76_03190 (EMC15128.1; 541 aa, + strand): ABC transporter, ATP-binding and permease protein. predicted role: transport

References: PMID 9237644